Dicamba
Rattus norvegicus, Comparative Toxicogenomics Database, MeSH D003996

Dicamba results in increased activity of protein:
- Acox1 (PMID 7657066)

Interactions in context:
- [bentazone co-treated with Dicamba] results in increased secretion of ALB protein (PMID 25863332)

Effects on cell and tissue processes:
- Dicamba results in increased alkane 1-monooxygenase activity, in Liver, Microsomes (PMID 7657066)
- Dicamba affects cellular respiration, in Liver, Mitochondria (PMID 12669190)
- [bentazone co-treated with Dicamba] results in decreased cholesterol homeostasis, in Serum (PMID 25863332)
- [[bentazone co-treated with Dicamba] results in decreased cholesterol homeostasis] which results in increased abundance of Cholesterol, in Serum (PMID 25863332)
- Dicamba results in decreased cholesterol homeostasis, in Serum (PMID 25863332)
- [Dicamba results in decreased cholesterol homeostasis] which affects the abundance of Cholesterol, in Serum (PMID 25863332)
- Dicamba results in decreased creatinine metabolic process, in Serum (PMID 25863332)
- [Dicamba results in decreased creatinine metabolic process] which results in increased abundance of Creatinine, in Serum (PMID 25863332)
- [bentazone co-treated with Dicamba] results in decreased glucose homeostasis, in Serum (PMID 25863332)
- [[bentazone co-treated with Dicamba] results in decreased glucose homeostasis] which results in increased abundance of Glucose, in Serum (PMID 25863332)
- Dicamba results in decreased glucose homeostasis, in Serum (PMID 25863332)
- [Dicamba results in decreased glucose homeostasis] which results in decreased abundance of Glucose, in Serum (PMID 25863332)
- Dicamba affects mitochondrial inner membrane, in Liver, Mitochondria (PMID 12669190)
- Dicamba results in increased NF-kappaB binding, in Liver, Cells (PMID 9736482)
- [bentazone co-treated with Dicamba] results in decreased phosphate ion homeostasis, in Serum (PMID 25863332)
- [[bentazone co-treated with Dicamba] results in decreased phosphate ion homeostasis] which results in increased abundance of Phosphates, in Serum (PMID 25863332)
- Dicamba results in decreased phosphate ion homeostasis, in Serum (PMID 25863332)
- [Dicamba results in decreased phosphate ion homeostasis] which results in increased abundance of Phosphates, in Serum (PMID 25863332)
- Dicamba affects proton-transporting ATPase activity, rotational mechanism, in Liver, Mitochondria (PMID 12669190)
- Dicamba results in increased regulation of NIK/NF-kappaB signaling, in Liver, Cells (PMID 9736482)
- [bentazone co-treated with Dicamba] results in decreased sodium ion homeostasis, in Serum (PMID 25863332)
- [[bentazone co-treated with Dicamba] results in decreased sodium ion homeostasis] which results in increased abundance of Sodium, in Serum (PMID 25863332)
- Dicamba results in decreased urate metabolic process, in Serum (PMID 25863332)
- [Dicamba results in decreased urate metabolic process] which results in increased abundance of Urea, in Serum (PMID 25863332)
